MNXR198582: reaction in the MetaNetX namespace

Reaction: S-adenosyl-L-homocysteine (MNXM1102167) + N-methylwelwitindolinone B isothiocyanate (MNXM1364031) + H(+) (MNXM1) = S-adenosyl-L-methionine (MNXM1363767) + welwitindolinone B isothiocyanate (MNXM1364029)
Mass and charge balanced.

The same reaction in each source database:
- ModelSEED rxn46415: S-Adenosyl-L-methionine + welwitindolinone B isothiocyanate = S-Adenosyl-homocysteine + H+ + N-methylwelwitindolinone B isothiocyanate
